Reaction: UDP-N-acetyl-alpha-D-mannosamine (MNXM1101258) + UDP-N-acetyl-alpha-D-glucosamine (MNXM1104529) + 45 D-alanine (MNXM1105731) + 45 ATP (MNXM3) + 45 CDP-glycerol (MNXM740148) + 45 H2O (WATER) = UDP (MNXM1102128) + 45 CMP (MNXM1103302) + UMP (MNXM1104823) + 45 diphosphate (MNXM11) + Glycerol teichoic acid n45 unlinked D ala substituted (MNXM164813) + 45 AMP (MNXM728294)
Not balanced or not checked.

The same reaction in each source database:
- BiGG: 45 AMP C10H12N5O7P + 45 CMP C9H12N3O8P + 91 H+ + 45 Diphosphate + UDP C9H11N2O12P2 + UMP C9H11N2O9P + Glycerol teichoic acid  n45   unlinked  D ala substituted C286H612N47O328P46 = 45 D-Alanine + 45 ATP C10H12N5O13P3 + 45 H2O H2O + UDP-N-acetyl-D-glucosamine + UDP-N-acetyl-D-mannosamine + 45 CDPglycerol C12H19N3O13P2

Names: Glycerol teichoic acid n45 unlinked D ala substituted

Source identifiers: BiGG TECA2S45
MetaNetX MNXR143405
